Regulated entity: DES
Type: protein
Organism: Homo sapiens
Identifier: P17661
Protein name: Desmin

Curated causal relations that act on it:
1. MEF2D (Myocyte-specific enhancer factor 2D) increases the expression of DES by transcriptional regulation.
  Evidence (PMID 25653159; Mus musculus, myoblast): Ectopic expression of myogenin and a specific Mef2 isoform induced myogenic differentiation without activating endogenous MyoD expression. Under these conditions, the regulatory sequences of late gene loci were not in close proximity, and these genes were prematurely activated.
2. MYF5 (Myogenic factor 5) increases the expression of DES by transcriptional regulation.
  Evidence (PMID 8382796; Mus musculus, C2C12 cell): Desmin, the muscle specific intermediate filament (IF) protein, is expressed at low levels in myoblasts and at the onset of differentiation its expression increases several fold. In an effort to explore the mechanism involved in the tissue-specific and developmentally regulated expression of desmin, we have isolated the mouse desmin gene.Co-transfection of myoD, myogenin, MRF4 and Myf5, with the desmin-CAT construct into 10T-1/2 cells demonstrated that all these factors could transactivate desmin gene expression
3. MYF6 (Myogenic factor 6) increases the expression of DES by transcriptional regulation.
  Evidence (PMID 8382796; Mus musculus): Desmin, the muscle specific intermediate filament (IF) protein, is expressed at low levels in myoblasts and at the onset of differentiation its expression increases several fold. In an effort to explore the mechanism involved in the tissue-specific and developmentally regulated expression of desmin, we have isolated the mouse desmin gene.Co-transfection of myoD, myogenin, MRF4 and Myf5, with the desmin-CAT construct into 10T-1/2 cells demonstrated that all these factors could transactivate desmin gene expression
4. MYOG (Myogenin) increases the expression of DES by transcriptional regulation (indirect).
  Evidence (PMID 25653159; Mus musculus, C2C12 cell): Ectopic expression of myogenin and a specific Mef2 isoform induced myogenic differentiation without activating endogenous MyoD expression. Under these conditions, the regulatory sequences of late gene loci were not in close proximity, and these genes were prematurely activated.
5. AURKB (Aurora kinase B) down-regulates DES by phosphorylation at Ser60 (VYQVSRTsGGAGGLG), Thr17 (RVSSYRRtFGGAPGF), Ser12 (YSSSQRVsSYRRTFG).
  Evidence (PMID 12686604; in vitro): We report here that aurora-b phosphorylates gfap and desmin in vitro, and this phosphorylation leads to a reduction in filament forming ability. In the present study, we found aurora-b phosphorylates desmin at ser-11, thr-16, and ser-59, in vitro.
6. CDK1 (Cyclin-dependent kinase 1) destabilizes DES by phosphorylation at Ser31 (FPLGSPLsSPVFPRA).
  Evidence (PMID 32042098; Homo sapiens): In line with this, we found that in Drp/MC mice desmin was hyperphosphorylated in Ser-31 by a hyperactivated Cdk-1.
7. ROCK1 (Rho-associated protein kinase 1) down-regulates DES by phosphorylation at Thr17 (RVSSYRRtFGGAPGF).
  Evidence (PMID 12686604; in vitro): The sites phosphorylated by Aurora-B; Thr-7/Ser-13/Ser-38 of GFAP, and Thr-16 of desmin are common with those related to Rho-associated kinase (Rho-kinase), which has been reported to phosphorylate GFAP and desmin at cleavage furrow during cytokinesis. Rho-kinase was found to phosphorylate desmin at Thr-16, Thr-75, and Thr-76
8. MYOD1 (Myoblast determination protein 1) represses the expression of DES by transcriptional regulation.
  Evidence (PMID 25653159; Mus musculus, myoblast): MyoD and HDAC2 repress myogenic late genes at early times of differentiation.A time course of Ckm, Des and Acta1 gene expression demonstrated that these genes were prematurely expressed when differentiation was driven by myogenin and Mef2D1b (Figure _(Figure6A).6A). Since MyoD is not expressed under these conditions, it cannot bind to these genes; ChIP assays demonstrated that HDAC2 also was not present on the Ckm, Des and Acta1 regulatory sequences under these conditions (Figure _(Figure6B).6B). Therefore the presence of MyoD and HDAC2 prior to gene expression functions to repress late gene expression at early times of differentiation.
9. ROCK1 (Rho-associated protein kinase 1) acts, with unknown effect, on DES by phosphorylation at Thr17 (RVSSYRRtFGGAPGF), Thr77 (RASRLGTtRTPSSYG), Thr76 (LRASRLGtTRTPSSY).
  Evidence (PMID 10574968; Homo sapiens, SAOS-2 cell): We developed antibodies specifically recognizing the kinase-dependent phosphorylation of desmin at Thr-16, Thr-75, and Thr-76. With these antibodies, phosphorylation of desmin was observed specifically at the cleavage furrow in late mitotic Saos-2 cells. We then found that treatment of the interphase cells with calyculin A revealed phosphorylation at all the three sites of desmin